Organism: Arabidopsis thaliana
Source: AraCyc 15.0

Reactions in order:
1. GDP-α-D-mannose <=> GDP-β-L-gulose (EC 5.1.3)
   enzyme: GDP-D-mannose-5"-epimerase, encoded by GME (AT5G28840.1); cofactors: NADP+, NAD+; inhibited by GDP-L-fucose, NADH, GDP (competitive), GDP-α-D-glucose (competitive), L-galactono-1,4-lactone (allosteric), L-ascorbate, NADPH; Km GDP-α-D-mannose 4.5 µM; evidence: experimental, PMID 12954627
2. GDP-β-L-gulose + phosphate => H+ + β-L-gulose 1-phosphate + GDP (EC 2.7.7)
   no enzyme is linked to this step in the database
3. β-L-gulose 1-phosphate + H2O => L-gulopyranose + phosphate (EC 3.1.3)
   no enzyme is linked to this step in the database
4. L-gulopyranose + NAD+ => L-gulono-1,4-lactone + NADH + H+ (EC 1.1.1)
   no enzyme is linked to this step in the database
5. L-gulono-1,4-lactone + 2 oxidized c-type cytochrome => L-ascorbate + 2 reduced c-type cytochrome + 3 H+ (EC 1.3.2)
   part of the overall reaction L-gulono-1,4-lactone + 4 oxidized c-type cytochrome <=> L-dehydro-ascorbate + 4 reduced c-type cytochrome + 4 H+
   enzyme: L-gulono-1,4-lactone dehydrogenase, encoded by AT3G47930.1; Km L-gulono-1,4-lactone 13100 µM; evidence: experimental, PMID 18190525

Genes (3): GME, GLDH, AT2G25870

This is the pathway L-ascorbate biosynthesis II (L-gulose pathway)

Identifier: PWY4FS-11
Synonyms: vitamin C biosynthesis; L-ascorbic acid biosynthesis II
Pathway class: Ascorbate Biosynthesis
Evidence: experimental
References: PMID 12954627

Summary:
Ascorbate (vitamin C) is an important antioxidant and an enzyme cofactor. Higher plants and higher animals (but not humans) can synthesize ascorbate. Plants provide the major dietary vitamin C source for humans. The plant ascorbate biosynthesis pathways have only been recently proposed. They differ from what was found in mammals. 

About the different routes of ascorbate biosynthesis in plants:

The existence of alternative routes in plants and the contribution of each route to ascorbate biosynthesis in vivo have been under debate. Wheeler et al originally proposed a so called linear L-galactose pathway (see L-ascorbate biosynthesis I (L-galactose pathway)) that will require PMI (phosphomannose isomerase), PMM (phosphomannomutase) and VTC1 (GDP-D-mannose pyrophosphorylase) among the others [PMID 9620799]. The failure of detecting PMI activity in many plants in the past has prompted the search for alternative routes and the subsequent proposal of the L-gulose pathway (depicted here) [PMID 12954627], VTC2 cycle (see VTC2 cycle) [PMID 17485667], and extended VTC2 cycle (see extended VTC2 cycle) [PMID 17950389]. However, the recent detection of PMI activity in Arabidopsis, the lower ascorbate contents observed in a PMI silencing line of tobacco, and conversely the higher ascorbate contents obtained in a PMI over-expressing line, and the lower ascorbate levels in the Arabidopsis VTC1 mutants all argue in favor of the linear L-galactose pathway (reviewed in [PMID 18824398]). 

Another controversial is on VTC2/VTC5. Two activities of VTC2 have been reported, GDP-L-galactose phosphorylase and GDP-L-galactose: hexose-1-P guanylyltransferase. One study suggested the major activity of VTC2 being the guanylyltransferase activity [PMID 17485667], whereas another study suggested phosphorylase being the major activity of VTC2 [PMID 17462988]. The guanylyltransferase activity is critical for the VTC2 cycle and the extended VTC2 cycle. Nonetheless, both activities lead to the formation of L-galactose-1-P, an intermediate in the L-galactose pathway. Arabidopsis double mutants of VTC2/VTC5 are seedling lethal, which can be rescued by supplementation with L-galactose [PMID 17877701]. It demonstrates that the L-galactose pathway is a critical source of ascorbate, at least in Arabidopsis. 

The extended VTC2 cycle, includes an extra yet unidentified enzyme in comparison with the VTC2 cycle. The putative GDP-D-mannose 2"-epimerase catalyzes the reversible conversion of GDP-D-glucose to GDP-D-mannose. GDP-D-glucose, that can be formed by VTC2, strongly inhibits the GDP-D-mannose 3",5"-epimerase, another enzyme in the VTC2 cycle. Thus, the conversion of the "toxic" GDP-D-glucose by the extended VTC2 cycle puts the pathway in favor over the original VTC2 cycle (reviewed in [PMID 17950389]). In addition, the extended VTC2 cycle can make direct use of D-glucose-1-P which is derived from photosynthesis. 

The intermediate GDP-sugars in ascorbate biosynthesis are also substrates for cell wall polysaccharides and protein glycosylation. 

About this pathway:

GDP-D-mannose 3",5"-epimerase converts GDP-D-mannose not only to GDP-L-galactose, an intermediate in the L-galactose pathway, but also to GDP-L-gulose. This finding prompted the proposal of the L-gulose pathway. Further more, feeding Arabidopsis cells with L-gulose or L-gulose-1,4-lactone increased ascorbate level. It again supports the existence of the L-gulose route [PMID 12954627]. The L-galactose dehydrogenase purified from pea was shown active with L-gulose, although the enzyme's substrate specificity with L-gulose (Km= 3.7 mM) was very low comparing with its preferred substrate L-galactose (Km= 0.43 mM) [PMID 12047629]. It remains to be determined whether it is has a biological role in the L-gulose pathway. L-gulose-1,4-lactone dehydrogenase activity was detected in potato tubers, in both the mitochondrial and cytosolic cell fractions [PMID 12954627].
